Organism: Schizosaccharomyces pombe
Source: Gene Ontology annotations (PomBase)

Activated targets (9):
- hhf1 (SPAC1834.03c), histone H4 h4.1: target of RNA polymerase II cis-regulatory region sequence-specific DNA binding, high-throughput direct assay, PMID 40015273; target of DNA-binding transcription activator activity, RNA polymerase II-specific, experiment, during or as part of mitotic S phase, positive regulation of transcription by RNA polymerase II, PMID 17452352; target of positive regulation of transcription by RNA polymerase II, mutant phenotype, during or as part of mitotic cell cycle, PMID 20230746
- hht1 (SPAC1834.04), histone H3 h3.1: target of RNA polymerase II cis-regulatory region sequence-specific DNA binding, high-throughput direct assay, PMID 40015273; target of DNA-binding transcription activator activity, RNA polymerase II-specific, experiment, during or as part of mitotic S phase, positive regulation of transcription by RNA polymerase II, PMID 17452352; target of positive regulation of transcription by RNA polymerase II, mutant phenotype, during or as part of mitotic cell cycle, PMID 20230746
- hta2 (SPAC19G12.06c), histone H2A beta: target of RNA polymerase II cis-regulatory region sequence-specific DNA binding, high-throughput direct assay, PMID 40015273; target of positive regulation of transcription by RNA polymerase II, mutant phenotype, during or as part of mitotic cell cycle, PMID 20230746
- hht3 (SPBC1105.11c), histone H3 h3.3: target of RNA polymerase II cis-regulatory region sequence-specific DNA binding, high-throughput direct assay, PMID 40015273; target of positive regulation of transcription by RNA polymerase II, mutant phenotype, during or as part of mitotic cell cycle, PMID 20230746
- hhf3 (SPBC1105.12), histone H4 h4.3: target of RNA polymerase II cis-regulatory region sequence-specific DNA binding, high-throughput direct assay, PMID 40015273; target of positive regulation of transcription by RNA polymerase II, mutant phenotype, during or as part of mitotic cell cycle, PMID 20230746
- hhf2 (SPBC8D2.03c), histone H4 h4.2: target of positive regulation of transcription by RNA polymerase II, mutant phenotype, during or as part of mitotic cell cycle, PMID 20230746
- hht2 (SPBC8D2.04), histone H3 h3.2: target of positive regulation of transcription by RNA polymerase II, mutant phenotype, during or as part of mitotic cell cycle, PMID 20230746
- hta1 (SPCC622.08c), histone H2A alpha: target of positive regulation of transcription by RNA polymerase II, mutant phenotype, during or as part of mitotic cell cycle, PMID 20230746
- htb1 (SPCC622.09), histone H2B Htb1: target of positive regulation of transcription by RNA polymerase II, mutant phenotype, during or as part of mitotic cell cycle, PMID 20230746

Targets with no stated sign (43):
- rga10 (SPAC1565.02c), Rho-type GTPase-activating protein: target of RNA polymerase II cis-regulatory region sequence-specific DNA binding, high-throughput direct assay, PMID 40015273
- SPOM_SPAC1565.03 (SPAC1565.03), uncharacterized protein: target of RNA polymerase II cis-regulatory region sequence-specific DNA binding, high-throughput direct assay, PMID 40015273
- erg31 (SPAC1687.16c), C-5 sterol desaturase Erg31: target of RNA polymerase II cis-regulatory region sequence-specific DNA binding, high-throughput direct assay, PMID 40015273
- pdi2 (SPAC17H9.14c), ER protein disulfide isomerase Pdi2: target of RNA polymerase II cis-regulatory region sequence-specific DNA binding, high-throughput direct assay, PMID 40015273
- tom22 (SPAC17H9.16), TOM complex subunit Tom22: target of RNA polymerase II cis-regulatory region sequence-specific DNA binding, high-throughput direct assay, PMID 40015273
- pat10 (SPAC18B11.08c), protein pat10: target of RNA polymerase II cis-regulatory region sequence-specific DNA binding, high-throughput direct assay, PMID 40015273
- SPOM_SPAC1B9.03C (SPAC1B9.03c), ribosome biogenesis protein: target of RNA polymerase II cis-regulatory region sequence-specific DNA binding, high-throughput direct assay, PMID 40015273
- SPOM_SPAC22F8.03C (SPAC22F8.03c), uncharacterized protein: target of RNA polymerase II cis-regulatory region sequence-specific DNA binding, high-throughput direct assay, PMID 40015273
- SPOM_SPAC23H4.05C (SPAC23H4.05c), uncharacterized protein: target of RNA polymerase II cis-regulatory region sequence-specific DNA binding, high-throughput direct assay, PMID 40015273
- peg1 (SPAC3G9.12), CLASP family microtubule-associated protein: target of RNA polymerase II cis-regulatory region sequence-specific DNA binding, high-throughput direct assay, PMID 40015273
- acp2 (SPAC631.01c), F-actin-capping protein beta subunit acp2: target of RNA polymerase II cis-regulatory region sequence-specific DNA binding, high-throughput direct assay, PMID 40015273
- bdf2 (SPAC631.02), bromodomain-containing protein: target of RNA polymerase II cis-regulatory region sequence-specific DNA binding, high-throughput direct assay, PMID 40015273
- SPOM_SPAC644.09 (SPAC644.09), pyridoxal phosphate homeostasis protein: target of RNA polymerase II cis-regulatory region sequence-specific DNA binding, high-throughput direct assay, PMID 40015273
- tps3 (SPACUNK4.16c), alpha,alpha-trehalose-phosphate synthase: target of RNA polymerase II cis-regulatory region sequence-specific DNA binding, high-throughput direct assay, PMID 40015273
- pfl2 (SPAPB15E9.01c), protein Pfl2: target of RNA polymerase II cis-regulatory region sequence-specific DNA binding, high-throughput direct assay, PMID 40015273
- SPOM_SPATRNAALA.01 (SPATRNAALA.01), tRNA-Ala: target of RNA polymerase II cis-regulatory region sequence-specific DNA binding, high-throughput direct assay, PMID 40015273
- scn1 (SPATRNAALA.03), tRNA-Ala: target of RNA polymerase II cis-regulatory region sequence-specific DNA binding, high-throughput direct assay, PMID 40015273
- rsv2 (SPBC1105.14), DNA-binding transcription factor Rsv2: target of RNA polymerase II cis-regulatory region sequence-specific DNA binding, high-throughput direct assay, PMID 40015273
- SPOM_SPBC1652.02 (SPBC1652.02), APC amino acid transporter: target of RNA polymerase II cis-regulatory region sequence-specific DNA binding, high-throughput direct assay, PMID 40015273
- puc1 (SPBC19F5.01c), G1 cyclin Puc1: target of RNA polymerase II cis-regulatory region sequence-specific DNA binding, high-throughput direct assay, PMID 40015273
- dsd1 (SPBC3B8.07c), dihydroceramide delta-4 desaturase: target of RNA polymerase II cis-regulatory region sequence-specific DNA binding, high-throughput direct assay, PMID 40015273
- SPOM_SPBC713.14C (SPBC713.14c), uncharacterized protein: target of RNA polymerase II cis-regulatory region sequence-specific DNA binding, high-throughput direct assay, PMID 40015273
- SPOM_SPBC887.16 (SPBC887.16), uncharacterized protein: target of RNA polymerase II cis-regulatory region sequence-specific DNA binding, high-throughput direct assay, PMID 40015273
- sap1 (SPCC1672.02c), switch-activating protein Sap1: target of RNA polymerase II cis-regulatory region sequence-specific DNA binding, high-throughput direct assay, PMID 40015273
- ssa2 (SPCC1739.13), heat shock protein Ssa2: target of RNA polymerase II cis-regulatory region sequence-specific DNA binding, high-throughput direct assay, PMID 40015273
- SPOM_SPCC965.13 (SPCC965.13), pyridoxal family membrane transporter: target of RNA polymerase II cis-regulatory region sequence-specific DNA binding, high-throughput direct assay, PMID 40015273
- SPOM_SPNCRNA.115 (SPNCRNA.115), ncRNA: target of RNA polymerase II cis-regulatory region sequence-specific DNA binding, high-throughput direct assay, PMID 40015273
- SPOM_SPNCRNA.1595 (SPNCRNA.1595), ncRNA: target of RNA polymerase II cis-regulatory region sequence-specific DNA binding, high-throughput direct assay, PMID 40015273
- SPOM_SPNCRNA.160 (SPNCRNA.160), ncRNA: target of RNA polymerase II cis-regulatory region sequence-specific DNA binding, high-throughput direct assay, PMID 40015273
- SPOM_SPNCRNA.1610 (SPNCRNA.1610), ncRNA: target of RNA polymerase II cis-regulatory region sequence-specific DNA binding, high-throughput direct assay, PMID 40015273
- SPOM_SPNCRNA.1611 (SPNCRNA.1611), ncRNA: target of RNA polymerase II cis-regulatory region sequence-specific DNA binding, high-throughput direct assay, PMID 40015273
- SPOM_SPNCRNA.1617 (SPNCRNA.1617), ncRNA: target of RNA polymerase II cis-regulatory region sequence-specific DNA binding, high-throughput direct assay, PMID 40015273
- SPOM_SPNCRNA.184 (SPNCRNA.184), ncRNA: target of RNA polymerase II cis-regulatory region sequence-specific DNA binding, high-throughput direct assay, PMID 40015273
- SPOM_SPNCRNA.217 (SPNCRNA.217), ncRNA: target of RNA polymerase II cis-regulatory region sequence-specific DNA binding, high-throughput direct assay, PMID 40015273
- SPOM_SPNCRNA.253 (SPNCRNA.253), ncRNA: target of RNA polymerase II cis-regulatory region sequence-specific DNA binding, high-throughput direct assay, PMID 40015273
- SPOM_SPNCRNA.332 (SPNCRNA.332), ncRNA: target of RNA polymerase II cis-regulatory region sequence-specific DNA binding, high-throughput direct assay, PMID 40015273
- prl35 (SPNCRNA.35), ncRNA: target of RNA polymerase II cis-regulatory region sequence-specific DNA binding, high-throughput direct assay, PMID 40015273
- SPOM_SPNCRNA.428 (SPNCRNA.428), ncRNA: target of RNA polymerase II cis-regulatory region sequence-specific DNA binding, high-throughput direct assay, PMID 40015273
- SPOM_SPNCRNA.466 (SPNCRNA.466), ncRNA: target of RNA polymerase II cis-regulatory region sequence-specific DNA binding, high-throughput direct assay, PMID 40015273
- SPOM_SPNCRNA.746 (SPNCRNA.746), ncRNA: target of RNA polymerase II cis-regulatory region sequence-specific DNA binding, high-throughput direct assay, PMID 40015273
- SPOM_SPNCRNA.778 (SPNCRNA.778), ncRNA: target of RNA polymerase II cis-regulatory region sequence-specific DNA binding, high-throughput direct assay, PMID 40015273
- SPOM_SPNCRNA.813 (SPNCRNA.813), ncRNA: target of RNA polymerase II cis-regulatory region sequence-specific DNA binding, high-throughput direct assay, PMID 40015273
- SPOM_SPNCRNA.954 (SPNCRNA.954), ncRNA: target of RNA polymerase II cis-regulatory region sequence-specific DNA binding, high-throughput direct assay, PMID 40015273

Regulon: ams2 regulon
Regulator gene: SPCC290.04, GATA-type transcription factor Ams2
